Reaction: H2O + S-Ethyl-L-cysteine <-> Pyruvate + NH3 + Ethanethiol (SABIO-RK)

Bacillus sp.: dimethylpropiothetin dethiomethylase (EC 4.4.1.3). Source: Thermostable S-alkylcysteine alpha, beta-lyase from a thermophile: purification and properties (PMID 1368609).
  - S-Ethyl-L-cysteine + H2O => NH3 + Pyruvate + Ethanethiol; cofactor Pyridoxal phosphate; pH 9.5, 50 °C; Vmax/Km(S-Ethyl-L-cysteine) 3.333 l g^-1 s^-1, Km(S-Ethyl-L-cysteine) 0.0043 M, concentration(Pyridoxal phosphate) 1e-05 M, concentration(S-Ethyl-L-cysteine) 0 to 0.02 M, Vmax 0.01433 mol s^-1 g^-1
Proteus vulgaris: tryptophanase (EC 4.1.99.1), tnaA (P28796). Source: Role of aspartate-133 and histidine-458 in the mechanism of tryptophan indole-lyase from Proteus vulgaris (PMID 14503866).
  - S-Ethyl-L-cysteine + H2O => Ethanethiol + Pyruvate + NH3; rate law Michaelis-Menten; recombinant; pH 8, 30 °C; kcat/Km(S-Ethyl-L-cysteine) 1130 M^-1 s^-1, Km(S-Ethyl-L-cysteine) 0.00317 M, kcat 3.59 s^-1
  - S-Ethyl-L-cysteine + H2O => NH3 + Pyruvate + Ethanethiol
  - H2O + S-Ethyl-L-cysteine => Ethanethiol + NH3 + Pyruvate
Proteus vulgaris: tryptophanase (EC 4.1.99.1), tnaA (P28796). Source: Tryptophanase from Proteus vulgaris: the conformational rearrangement in the active site, induced by the mutation of Tyrosine 72 to phenylalanine, and its mechanistic consequences (PMID 16455316).
  - S-Ethyl-L-cysteine + H2O => NH3 + Ethanethiol + Pyruvate
  values for mutant Y72F, pH 7.8, 30.0 °C: Km(S-Ethyl-L-cysteine) 0.00081 M, kcat(S-Ethyl-L-cysteine) 0.035 s^-1, kcat/Km(S-Ethyl-L-cysteine) 43.1 M^-1 s^-1
Synechocystis sp.: dimethylpropiothetin dethiomethylase (EC 4.4.1.3), Q9ZHG9. Source: Evidence for cysteine persulfide as reaction product of L-Cyst(e)ine C-S-lyase (C-DES) from Synechocystis. Analyses using cystine analogues and recombinant C-DES (PMID 9867829).
  - H2O + S-Ethyl-L-cysteine => Ethanethiol + Pyruvate + NH3; rate law Michaelis-Menten; recombinant; pH 7.3, 30 °C; concentration(unknown compound) 0.003 to 0.02 mg/ml, kcat 37 s^-1, kcat/Km(S-Ethyl-L-cysteine) 5000 M^-1 s^-1, Km(S-Ethyl-L-cysteine) 0.0073 M